MNXR181963: BAIAEUBSP-RXN.c.metaexp.NADP_NADPH

Reaction: 7alpha,12alpha-dihydroxy-3-oxochol-24-oyl-CoA + H(+) + NADPH = choloyl-CoA + NADP(+)
Mass and charge balanced.
EC numbers: 1.1.1.-

The same reaction in each source database:
- ModelSEED rxn36657 (BAIAEUBSP-RXN.c.metaexp.NADP_NADPH): NADP + Choloyl-CoA = NADPH + H+ + 3-oxo-choloyl-CoA
